Pathway: riboflavin biosynthesis
Organism: Xanthomonas campestris pv. campestris (strain ATCC 33913 / DSM 3586 / NCPPB 528 / LMG 568 / P 25)

Class: Cofactor biosynthesis

Sub-pathway: riboflavin from 2-hydroxy-3-oxobutyl phosphate and 5-amino-6-(D-ribitylamino)uracil
Step 1 of 2: 6,7-dimethyl-8-ribityllumazine synthase, gene ribH (XCC0697), UniProt Q8PCM7, EC 2.5.1.78
  (2S)-2-hydroxy-3-oxobutyl phosphate + 5-amino-6-(D-ribitylamino)uracil = 6,7-dimethyl-8-(1-D-ribityl)lumazine + phosphate + 2 H2O + H(+) [RHEA:26152]
  Function: Catalyzes the formation of 6,7-dimethyl-8-ribityllumazine by condensation of 5-amino-6-(D-ribitylamino)uracil with 3,4-dihydroxy-2-butanone 4-phosphate. This is the penultimate step in the biosynthesis of riboflavin.
  Evidence for the pathway: by sequence model
